Nitrofurantoin
Mus musculus, Comparative Toxicogenomics Database, MeSH D009582

Nitrofurantoin results in decreased activity of protein:
- Cat, Gsr (PMID 9000262)

Interactions in context:
- ABCG2 protein affects the abundance of Nitrofurantoin (PMID 17785426)
- ABCG2 protein affects the transport of Nitrofurantoin (PMID 15709111, 15722455)
- ABCG2 protein results in increased export of Nitrofurantoin (PMID 15709111)
- ABCG2 protein results in increased secretion of Nitrofurantoin (PMID 15709111)
- ABCG2 protein results in increased transport of Nitrofurantoin (PMID 17093006)
- chrysin inhibits the reaction [ABCG2 protein results in increased transport of Nitrofurantoin] (PMID 17093006)
- POR protein results in increased metabolism of Nitrofurantoin (PMID 18206659)
